Curated chemical-gene interactions, Comparative Toxicogenomics Database
Organism: Rattus norvegicus

The compound results in decreased expression of mRNA:
- Bcl2, Bdnf (PMID 39557222)

The compound results in increased activity of protein:
- Ache (PMID 39557222)

The compound results in increased expression of mRNA:
- Bax (PMID 39557222)

Interactions in context:
- the compound binds to and results in decreased activity of HTR3A protein (PMID 21486038)
- the compound binds to and results in decreased activity of SLC6A4 protein (PMID 21486038)

Effects on cell and tissue processes:
- the compound results in decreased cognition, in Brain (PMID 39557222)
- the compound results in decreased learning, in Brain (PMID 39557222)
- the compound results in decreased memory, in Brain (PMID 39557222)
- the compound results in increased positive regulation of apoptotic process, in Brain, Hippocampus (PMID 39557222)
- the compound results in increased serotonin secretion, in Hippocampus (PMID 21486038)

Compound: Vortioxetine (MeSH D000078784)
